Uts2b
Organism: Rattus norvegicus
Protein name: Urotensin-2B

Receptors in cell-cell communication lists:
- Sstr5 (Somatostatin receptor type 5): listed by ConnectomeDB2025; inferred from the human pair; PMID 31556942
- Uts2r (Urotensin-2 receptor): listed by ConnectomeDB2025; PMID 14550283